Pathway figure: Targeting cancer with kinase inhibitors
Paper: Targeting cancer with kinase inhibitors. Stefan Gross, et al. J Clin Invest. 2015 May 1;125(5):1780-1789. PMC4463189, F3

Caption: Dual blockade within the MAPK pathway or between the MAPK and parallel PI3K pathways improves clinical outcome by reducing compensatory signaling and delaying the onset of resistance. Mut, mutation; OE, overexpression; LOH, loss of heterozygosity; ↓Exp, decreased expression.
